YAF2 (YY1 associated factor 2)
Homo sapiens, CollecTRI2

Regulator class: transcription cofactor
Content: signed links from curated resources and from text mining of abstracts (ExTRI2); counts in brackets are statements of an increase or a decrease

Activated targets (1):
- PDCD5 (programmed cell death 5): ExTRI2 (3 up, 0 down); PMID 26775586, 25603536

Repressed targets (3):
- TFAM (transcription factor A, mitochondrial): ExTRI2; PMID 33875574
- FANK1 (fibronectin type III and ankyrin repeat domains 1): ExTRI2 (1 up, 1 down); PMID 33784512
- TP53 (tumor protein p53): ExTRI2 (2 up, 1 down); PMID 25603536

Targets with no sign in the literature, given a positive sign by the database's default rules (1):
- MYCN (MYCN proto-oncogene, bHLH transcription factor): ExTRI2; PMID 11593398
